Ortholog: C-C motif chemokine 3
KEGG ortholog K05408
Symbol: CCL3

## Pathways
Cytokine-cytokine receptor interaction (map04060)
Viral protein interaction with cytokine and cytokine receptor (map04061)
Chemokine signaling pathway (map04062)
Toll-like receptor signaling pathway (map04620)
Chagas disease (map05142)
Human cytomegalovirus infection (map05163)
Rheumatoid arthritis (map05323)
Lipid and atherosclerosis (map05417)

## Diseases
HIV infection (H01563)

## Functional classification
KEGG Orthology (KO) > Brite Hierarchies > Protein families: signaling and cellular processes > Cytokines and neuropeptides
KEGG Orthology (KO) > Brite Hierarchies > Protein families: signaling and cellular processes > Glycosaminoglycan binding proteins
Cytokines and neuropeptides > Cytokines > Chemokines
Glycosaminoglycan binding proteins > Heparan sulfate / Heparin > Chemokines

## Genes in model organisms
Homo sapiens (human): 101060267, CCL3L3, CCL3, CCL3L1
Mus musculus (house mouse): Ccl3
Rattus norvegicus (rat): Ccl3

## References
Zipfel PF et al. Mitogenic activation of human T cells induces two closely related genes which share structural similarities with a new family of secreted factors. J Immunol 142:1582-90 (1989) PMID:2521882
